TGFB signaling pathway
Another twist in the transforming growth factor β-induced cell-cycle arrest chronicle. Catherine Denicourt, et al. Proc Natl Acad Sci U S A. 2003 Dec 23;100(26):15290-15291. PMC307558, F1

TGF-β signaling pathway. TGF-β binding to the type II receptor results in phosphorylation and activation of the type I receptor. The activated type I receptor then phosphorylates the receptor-associated SMADs (SMAD 2/3) that promote dimer or trimer formation with SMAD4 followed by nuclear translocation. SMAD complexes, in collaboration with cofactors, modulate transcription of TGF-β target genes. Induction of cell-cycle arrest by TGF-β involves transcription of CDK inhibitors p15INK4b and p21CIP1. p15INK4b specifically inhibits CDK4/6, whereas p21CIP1 inhibits cyclin E–CDK2 complexes. The inhibited cyclin–CDK complexes can drive progression of the cell cycle for a longer time. Activation of CDK2 requires phosphorylation of its Thr-160 residue by CAK and removal of inhibitory phosphates on Thr-14 and Tyr-15 by Cdc25A phosphatase. The new pathway proposed by Bhowmick et al. () involves TGF-β activation of the RhoA/p160ROCKsignaling pathway. By an undefined mechanism, TGF-β activates RhoA and causes the translocation of p160ROCK to the nucleus, where it phosphorylates and inactivates Cdc25A and thereby prevents activation of CDK2.

Automatic matches of the figure's words to Homo sapiens gene names (unchecked): RHOA, CDC25A, SMAD4, CDK2
